EC 1.14.19.49: tetracycline 7-halogenase (BRENDA)
Synonyms: ctcP, Cts4
MetaCyc pathways: chlorotetracycline biosynthesis

Dairi, T.; Nakano, T.; Aisaka, K.; Katsumata, R.; Hasegawa, M. Cloning and nucleotide sequence of the gene responsible for chlorination of tetracycline (1995), Biosci. Biotechnol. Biochem., 59, 1099-1106.
Organisms: Kitasatospora aureofaciens, Kitasatospora aureofaciens NRRL3203
Protein: cts4 (Q53659) [Kitasatospora aureofaciens, Kitasatospora aureofaciens NRRL3203]
Function: physiological function (expression of Cts4 complements a Streptomyces aureofaciens mutant deficient for chlorination of tetracycline) [Kitasatospora aureofaciens]
Names used: Cts4 [Kitasatospora aureofaciens]

Zhu, T.; Cheng, X.; Liu, Y.; Deng, Z.; You, D. Deciphering and engineering of the final step halogenase for improved chlortetracycline biosynthesis in industrial Streptomyces aureofaciens (2013), Metab. Eng., 19, 69-78.
Organisms: Kitasatospora aureofaciens, Kitasatospora aureofaciens F3
Protein: ctcP (S4S3E1) [Kitasatospora aureofaciens, Kitasatospora aureofaciens F3]
Natural substrates and products: (4S)-tetracycline + FADH2 + chloride + O2 + H+ -> 7-chloro-(4S)-tetracycline + FAD + 2 H2O (enzyme is specific for (4S)-tetracycline) [Kitasatospora aureofaciens, Kitasatospora aureofaciens F3]
Substrates and products: tetracycline + FADH2 + chloride + O2 + H+ -> 7-chlorotetracycline + FAD + 2 H2O [Kitasatospora aureofaciens, Kitasatospora aureofaciens F3]
Cofactors: FADH2 [Kitasatospora aureofaciens]
KM: 0.056 mM for (4S)-tetracycline (pH 7.4, 30°C) [Kitasatospora aureofaciens]
kcat: 0.0085 s-1 for (4S)-tetracycline (pH 7.4, 30°C) [Kitasatospora aureofaciens]
Function: physiological function (chlorination by FADH2-dependent halogenase CtcP is the last inefficient step during chlortetracycline biosynthesis. A strain lacking CtcP activity accumulates tetracycline and is deficient in production of chlortetracycline) [Kitasatospora aureofaciens]
Subunits: x * 66300, SDS-PAGE of recombinant protein with His-tag [Kitasatospora aureofaciens]
Molecular weight: 66300 Da [Kitasatospora aureofaciens]
Cloning: expression in Escherichia coli [Kitasatospora aureofaciens]
Application: synthesis (a strain lacking CtcP activity accumulates tetracycline with a yield of 18.9 g/l. Overexpressionof ctcP in Streptomyces aureofaciens leads to CTC production to a final titer of 25.9g/l) [Kitasatospora aureofaciens]
Names used: ctcP [Kitasatospora aureofaciens]